# 3-Acetylnerbowdine
KEGG compound C08514

Properties
  Formula: C19H23NO6
  Exact mass: 361.1525
  Mol weight: 361.39

Classification
  Phytochemical compounds > Alkaloids > Alkaloids derived from tyrosine > Isoquinoline alkaloids

Cross-references
  CAS: 100196-22-3
  PubChem: 10707
  ChEBI: 1446
  KNApSAcK: C00001558
  J-GLOBAL: J2.766.060F
